Undecaprenyl diphosphate galactose-rhamnose-mannose-abequose-acetyl (cpd29731) in ModelSEED biochemistry

BiGG udcpo5

Formed in:
- Acetyl-CoA + Undecaprenyl diphosphate galactose-rhamnose-mannose-abequose <=> CoA + Undecaprenyl diphosphate galactose-rhamnose-mannose-abequose-acetyl (rxn30505)
- H+ [outside] + Undecaprenyl diphosphate galactose-rhamnose-mannose-abequose-acetyl [inside] <=> H+ [inside] + Undecaprenyl diphosphate galactose-rhamnose-mannose-abequose-acetyl [outside] (rxn30506)
Consumed in:
- 30 Undecaprenyl diphosphate galactose-rhamnose-mannose-abequose-acetyl [inside] <=> 29 H+ [inside] + 29 Bactoprenyl diphosphate [outside] + o-antigen Salmonella typhimurium [inside] (rxn30507)